Lmnb1 (MGI:MGI:96795)
Organism: Mus musculus
Type: Gene Ontology causal activity model

Annotated activities:
- Lmnb1 has double-stranded DNA binding [PMID 29484800]
- Lmnb1 has sequence-specific double-stranded DNA binding [PMID 23117660]
Other statements:
- Lmnb1 (located in lamin filament) [PMID 8032679]
- Lmnb1 (located in nuclear envelope (part of cerebral cortex; part of neuron)) [PMID 20457914]
- Lmnb1 (located in nuclear envelope (part of neuron)) [PMID 16364897]
- Lmnb1 (located in nuclear inner membrane) [PMID 25123547]
- Lmnb1 (located in nuclear matrix) [PMID 20153721]
- Lmnb1 (located in nuclear periphery) [PMID 28811369]
- Lmnb1 (located in nucleus (part of T cell)) [PMID 21874024]
- Lmnb1 (located in nucleus) [PMID 21503901]